ath-miR398a-3p
Arabidopsis thaliana, miRTarBase

Content: experimentally tested microRNA to target interactions; genes are those of the organism named

Repressed targets with strong evidence (2):
- CSD1 (copper/zinc superoxide dismutase 1): Western blot (site UUCCCCACUGGACUCUUGUGU); Microarray, qRT-PCR, Western blot (site AAAGGGGUUUCCUGAGAUCACAA); PMID 18392778, 20128885
- CSD2 (copper/zinc superoxide dismutase 2): Western blot (site UGCGGGUGACCUGGGAAACAUA); Microarray, qRT-PCR, Western blot (site CGGGUGACCUGGGAAACAUAA); Western blot, Microarray, qRT-PCR, 5""RACE, Northern blot, Other (site CGUCAUGCGGGUGACCUGGGAAACAUAAAUGCCAAU); PMID 18392778, 20128885, 20400846

Weak evidence from "5""""RACE, Northern blot", PMID 20400846 (1):
- CCS (copper chaperone for SOD1)
